tRNA Sec
KEGG ortholog K14238
Symbol: tRNA-Sec

## Pathways
* Aminoacyl-tRNA biosynthesis (map00970)

## Functional classification
* KEGG Orthology (KO) > Brite Hierarchies > RNA family > Non-coding RNAs
* Non-coding RNAs > Transfer RNA

## Genes in model organisms
* Homo sapiens (human): TRU-TCA1-1, TRU-TCA2-1
* Mus musculus (house mouse): n-TUtca2
* Caenorhabditis elegans (nematode): K11H12.t1
* Saccharomyces cerevisiae (budding yeast): tW(UCA)Q
* Escherichia coli K-12 MG1655: selC
* Danio rerio (zebrafish): trnastop-uca
* Schizosaccharomyces pombe (fission yeast): ScpofMt24
* Pseudomonas aeruginosa PAO1: PA4802.1

## References
* Bock A et al. Selenocysteine: the 21st amino acid. Mol Microbiol 5:515-20 (1991) PMID:1828528
* Lee BJ et al. Selenocysteine tRNA[Ser]Sec gene is ubiquitous within the animal kingdom. Mol Cell Biol 10:1940-9 (1990) PMID:2139169
